# Nickel transport system permease protein nikC (nikC, b3478, UniProt P0AFA9)

Organism: Escherichia coli K-12 MG1655
Location: Cell inner membrane; Multi-pass membrane protein
General function: Involved in transporter activity
Specific function: Involved in a nickel transport system, probably translocates nickel through the bacterial inner membrane

## Metabolites
Adenosine triphosphate; ADP; Hydrogen ion; Nickel; Phosphate; Water

## Gene Ontology
Component: cell part; membrane
Function: transporter activity
Process: establishment of localization; transport

## References
PMID 9278503, PMID 15919996, PMID 16738553, PMID 7934931, PMID 8041620